# PTPRK
Type: protein
Organism: Homo sapiens
Identifier: Q15262
Protein name: Receptor-type tyrosine-protein phosphatase kappa

Targets:
- PTPRK up-regulates the activity of ZNRF3 by dephosphorylation. PMID 31934854
- PTPRK down-regulates the activity of PROM1 by dephosphorylation. PMID 30947381
- PTPRK down-regulates the activity of STAT3 by dephosphorylation at Tyr705. PMID 25612622
- PTPRK acts, with unknown effect, on EGFR by dephosphorylation at Tyr1197, Tyr1092. PMID 16263724